1,4-anthraquinone
Mus musculus, Comparative Toxicogenomics Database, MeSH C416442

1,4-anthraquinone analog results in increased activity of protein:
- Casp2, Casp3, Casp8, Casp9 (PMID 17912452)

1,4-anthraquinone analog results in increased cleavage of protein:
- Parp1 (PMID 17912452)

Effects on cell and tissue processes:
- 1,4-anthraquinone analog results in increased apoptotic DNA fragmentation, in Lung, Cell Line, Tumor (PMID 17912452)
- 1,4-anthraquinone analog results in decreased cell population proliferation, in B-Lymphocytes, Cell Line, Tumor (PMID 17912452)
- 1,4-anthraquinone analog results in decreased cell population proliferation, in Lung, Cell Line, Tumor (PMID 17912452)
- 1,4-anthraquinone results in decreased cell population proliferation, in Lung, Cell Line, Tumor (PMID 17912452)
- [1,4-anthraquinone analog co-treated with Calcium] affects mitochondrial calcium ion homeostasis, in Liver, Mitochondria (PMID 17912452)
- [1,4-anthraquinone co-treated with Calcium] affects mitochondrial calcium ion homeostasis, in Liver, Mitochondria (PMID 17912452)
- 2,3-dimethoxy-5-methyl-6-decyl-1,4-benzoquinone inhibits the reaction [[1,4-anthraquinone analog co-treated with Calcium] affects mitochondrial calcium ion homeostasis], in Liver, Mitochondria (PMID 17912452)
- Adenosine Diphosphate inhibits the reaction [[1,4-anthraquinone analog co-treated with Calcium] affects mitochondrial calcium ion homeostasis], in Liver, Mitochondria (PMID 17912452)
- Bongkrekic Acid inhibits the reaction [[1,4-anthraquinone analog co-treated with Calcium] affects mitochondrial calcium ion homeostasis], in Liver, Mitochondria (PMID 17912452)
- Cyclosporine inhibits the reaction [[1,4-anthraquinone analog co-treated with Calcium] affects mitochondrial calcium ion homeostasis], in Liver, Mitochondria (PMID 17912452)
- Ruthenium Red inhibits the reaction [[1,4-anthraquinone analog co-treated with Calcium] affects mitochondrial calcium ion homeostasis], in Liver, Mitochondria (PMID 17912452)
- ubiquinone-O inhibits the reaction [[1,4-anthraquinone analog co-treated with Calcium] affects mitochondrial calcium ion homeostasis], in Liver, Mitochondria (PMID 17912452)
- Ubiquinone Q1 inhibits the reaction [[1,4-anthraquinone analog co-treated with Calcium] affects mitochondrial calcium ion homeostasis], in Liver, Mitochondria (PMID 17912452)
- Ubiquinone Q2 inhibits the reaction [[1,4-anthraquinone analog co-treated with Calcium] affects mitochondrial calcium ion homeostasis], in Liver, Mitochondria (PMID 17912452)
- 1,4-anthraquinone analog results in increased negative regulation of mitotic cell cycle, in B-Lymphocytes, Cell Line, Tumor (PMID 17912452)
